MNXR147971: S-adenosyl-L-methionine:tRNA-uridine 3-(3-amino-3-carboxypropyl)transferase

Reaction: S-methyl-5'-thioadenosine (MNXM1101977) + H(+) (MNXM1) + 3-[(3S)-3-Amino-3-carboxypropyl]-uridine in tRNA (MNXM741423) = S-adenosyl-L-methionine (MNXM1363767) + tRNA uridine (MNXM96319)
Mass and charge balanced.
Compounds:
- S-methyl-5'-thioadenosine (MNXM1101977; chebi:17509), C11H15N5O3S, charge 0, SMILES CSC[C@H]1O[C@@H](N2C=NC3=C2N=CN=C3N)[C@H](O)[C@@H]1O
- H(+) (MNXM1; mnx:PROTON), H, charge 1, SMILES [H+]
- 3-[(3S)-3-Amino-3-carboxypropyl]-uridine in tRNA (MNXM741423; keggC:C04510), C23H36N3O23P3*2, charge 0, SMILES [*][C@@H]1O[C@H](COP(=O)(O)O[C@H]2[C@@H](O)[C@H](N3C=CC(=O)N(CC[C@H](N)C(=O)O)C3=O)O[C@@H]2COP(=O)(O)O[C@H]2[C@@H](O)[C@H]([*])O[C@@H]2COP(=O)(O)O)[C@@H](O)[C@H]1O
- S-adenosyl-L-methionine (MNXM1363767; chebi:59789), C15H23N6O5S, charge 1, SMILES C[S+](CC[C@H]([NH3+])C(=O)[O-])C[C@H]1O[C@@H](N2C=NC3=C2N=CN=C3N)[C@H](O)[C@@H]1O
- tRNA uridine (MNXM96319; keggC:C00868), C19H29N2O21P3*2, charge 0, SMILES [*][C@@H]1O[C@H](COP(=O)(O)O[C@H]2[C@@H](O)[C@H](N3C=CC(=O)NC3=O)O[C@@H]2COP(=O)(O)O[C@H]2[C@@H](O)[C@H]([*])O[C@@H]2COP(=O)(O)O)[C@@H](O)[C@H]1O
EC numbers: 2.5.1.25 (tRNA-uridine aminocarboxypropyltransferase)

The same reaction in each source database:
- KEGG R03019 (S-adenosyl-L-methionine:tRNA-uridine 3-(3-amino-3-carboxypropyl)transferase): S-Adenosyl-L-methionine + tRNA uridine <=> 5'-Methylthioadenosine + 3-[(3S)-3-Amino-3-carboxypropyl]-uridine in tRNA
